Possible Homo sapiens genes, matched automatically to the figure's text: SPTLC2, COQ9, SHMT1, AGXT2, SPTLC3, ZNHIT3, ESRRA, AADAT, MOCOS, SHMT2, GCAT, OAT, SCLY, GLDC, HNF4A, ACCSL, ALAS2, PSAT1, KYNU, GPT2, GPT, ABAT, NFS1, SGPL1, GOT2, RCAN2, GLUD1, PDXDC1, AGXT, CSAD, HDC, DDC, GAD1, PC, IDH3G, IDH1, IDH2, ACO1

Caption: Integrated functional association analysis of protein and genetic interactions on alanine and aspartate. Pathways, co-expression, co-localization, and protein domain similarity were analyzed by the bioinformatics resource GenMANIA (genemania.org) for the 5 candidate genes [alanine also known as glutamate pyruvate transaminase (GPT) and GPT2], aspartate [also known as glutamate oxaloacetate transaminase (GOT)1 and GOT2, (Table )], isocitrate dehydrogenases 1 (IDH1), IDH2 and HNF4 (gray circles) and the predicted related genes by systems biology (open circles). List of gene symbol and gene function is shown in Table . Predicted functional pathways and Q values are shown in Table .
Paper: Alanine and aspartate aminotransferase and glutamine-cycling pathway: Their roles in pathogenesis of metabolic syndrome. Silvia Sookoian, et al. World J Gastroenterol. 2012 Aug 7;18(29):3775-3781. PMC3413046, F2
Pathway figure: Integrated functional association analysis of protein and genetic interactions on alanine and aspartate
